A lipid-related gene of Homo sapiens (LIPID MAPS Proteome Database).

Summary: Phosphatidylinositide 3-kinase-derived membrane-anchored phosphatidylinositides, such as phosphatidylinositol 3-phosphate (PtdIns(3)P), regulate diverse cellular processes. The protein encoded by this gene functions as an adaptor subunit in a complex with an active PtdIns(3)P 3-phosphatase. Alternatively spliced transcript variants encoding different isoforms have been found for this gene. [provided by RefSeq, Jun 2014]
Function: Catalytically inactive phosphatase that plays a role as an adapter for the phosphatase myotubularin to regulate myotubularin intracellular location. {ECO
Similarity: Belongs to the protein-tyrosine phosphatase family. Non-receptor class myotubularin subfamily.
Similarity: Contains 1 myotubularin phosphatase domain.
Subcellular Location: Cytoplasm . Note=Localizes to punctate vesicles when associated with MTM1.
Subunit: Interacts with myotubularin MTM1 and myotubularin-related MTMR2.
Tissue Specificity: Ubiquitous with prominent expression in brain, heart, kidney, placenta, and lung.
GO function: phosphatase activity (IEA)
GO component: cytoplasm (IEA)
Domains: Myotubularin-associated; Myotubularin-like phosphatase domain; Pleckstrin homology-like domain; Protein-tyrosine phosphatase-like

Name of this entry: MTMR12, myotubularin related protein 12 (Homo sapiens).